malonic semialdehyde biosynthetic gene cluster (FunBGCs FBGC00699)

Organism: Metarhizium robertsii ARSEF 2575
Core enzymes: none

Genes, in cluster order
- mr-npaA (X797_009114; EXU97730.1; 660 aa, +): FAD-dependent monooxygenase mr-NpaA
- mr-npaB (X797_009115; EXU97731.1; 143 aa, -): decarboxylase mr-NpaB
- mr-npaC (X797_009116; EXU97732.1; 357 aa, -): nitronate monooxygenase mr-NpaC

References: PMID 38588324, doi:10.1101/2024.02.22.581660